Kinetic measurements of one enzymatic reaction
Sus scrofa: inositol oxygenase (EC 1.13.99.1), MIOX (Q8WN98). Source: myo-Inositol oxygenase: molecular cloning and expression of a unique enzyme that oxidizes myo-inositol and D-chiro-inositol (PMID 11716759).
  - forward direction; tissue kidney; rate law Michaelis-Menten; recombinant; concentration(D-chiro-Inositol) 0.0005 to 0.05 M, Km(D-chiro-Inositol) 0.0335 M, kcat 0.03833 s^-1

Reaction: O2 + D-chiro-Inositol <-> H2O + D-Glucuronate (SABIO-RK)